Rhoa (MGI:MGI:1096342)
Organism: Mus musculus
Type: Gene Ontology causal activity model

Annotated activities:
- Rhoa has GTPase activity [PMID 7888179]
- Rhoa acts causally upstream of or within endothelial tube lumen extension [PMID 20208559]
- Rhoa acts causally upstream of or within androgen receptor signaling pathway [PMID 16254014]
- Rhoa acts causally upstream of or within negative regulation of cell migration involved in sprouting angiogenesis [PMID 20208559]
- Rhoa acts causally upstream of or within regulation of neuron projection development [PMID 21976490]
- Rhoa acts causally upstream of or within cytoskeleton organization (occurs in cerebral cortex; occurs in radial glial cell) [PMID 22405202]
- Rhoa acts causally upstream of or within actin cytoskeleton organization [PMID 1643657]
- Rhoa acts causally upstream of or within cell differentiation [PMID 11877460]
- Rhoa acts causally upstream of or within forebrain radial glial cell differentiation (occurs in cerebral cortex) [PMID 22405202]
- Rhoa acts causally upstream of or within positive regulation of vascular associated smooth muscle contraction [PMID 24335996]
- Rhoa acts causally upstream of or within positive regulation of podosome assembly [PMID 21525037]
- Rhoa acts causally upstream of or within kidney development [PMID 25071083]
- Rhoa acts causally upstream of or within cell morphogenesis (occurs in bone marrow) [PMID 15860730]
- Rhoa acts causally upstream of or within positive regulation of stress fiber assembly [PMID 15467718]
- Rhoa acts causally upstream of or within regulation of transcription by RNA polymerase II [PMID 18332105]
- Rhoa acts causally upstream of or within cerebral cortex cell migration (occurs in neocortex; results in movement of CNS neuron (sensu Vertebrata)) [PMID 22405202]
- Rhoa acts causally upstream of or within negative regulation of vascular associated smooth muscle cell migration [PMID 29453251]
- Rhoa acts causally upstream of or within negative regulation of vascular associated smooth muscle cell proliferation [PMID 29453251]
- Rhoa acts causally upstream of or within negative regulation of intracellular steroid hormone receptor signaling pathway [PMID 16254014]
- Rhoa acts causally upstream of or within endothelial cell migration [PMID 20208559]
- Rhoa acts causally upstream of or within skeletal muscle tissue development (results in development of smooth muscle tissue) [PMID 11877460]
- Rhoa acts causally upstream of or within cell adhesion [PMID 14657280]
- Rhoa acts causally upstream of or within regulation of neural precursor cell proliferation [PMID 22405202]
- Rhoa acts causally upstream of or within negative regulation of neuron apoptotic process (occurs in spinal cord) [PMID 15071095]
- Rhoa acts causally upstream of or within positive regulation of neuron differentiation [PMID 17143286]
- Rhoa acts causally upstream of or within Rho protein signal transduction [PMID 7888179]
- Rhoa acts causally upstream of or within angiotensin-mediated vasoconstriction involved in regulation of systemic arterial blood pressure [PMID 24335996]
- Rhoa acts causally upstream of or within stress fiber assembly [PMID 10699171]
- Rhoa acts causally upstream of or within cell-matrix adhesion [PMID 1643657]
- Rhoa acts causally upstream of or within integrin-mediated signaling pathway [PMID 7888179]
- Rhoa acts causally upstream of or within regulation of systemic arterial blood pressure by endothelin [PMID 24335996]
- Rhoa has protein binding; input Cav1 [PMID 21829547]
- Rhoa has protein binding; input Iqgap1 [PMID 18604197]
- Rhoa has protein binding; input Diaph1 [PMID 9214622]
Other statements:
- Rhoa (located in cytosol) [PMID 7888179]
- Rhoa (located in lamellipodium) [PMID 18824598]
- Rhoa (located in mitochondrion) [PMID 18614015]
- Rhoa (located in nucleus) [PMID 15093731]
- Rhoa (located in plasma membrane) [PMID 15093731]
- Rhoa (located in ruffle membrane) [PMID 9214622]